MNXR106328: Mitochondrial Carrier (MC)

Reaction: 2-oxoglutarate [side 1] + glutathione [side 2] = 2-oxoglutarate [side 2] + glutathione [side 1]
Mass and charge balanced. Transport between compartments.
Compounds:
- 2-oxoglutarate (MNXM1368744; chebi:16810), C5H4O5, charge -2, SMILES O=C([O-])CCC(=O)C(=O)[O-]
- glutathione (MNXM490899; chebi:57925), C10H16N3O6S, charge -1, SMILES [NH3+][C@@H](CCC(=O)N[C@@H](CS)C(=O)NCC(=O)[O-])C(=O)[O-]
EC numbers: 2.A.29.2.1

The same reaction in each source database:
- BiGG r2520 (Mitochondrial Carrier (MC)): 2-Oxoglutarate [cytosol] + Reduced glutathione [mitochondrion] = Reduced glutathione [cytosol] + 2-Oxoglutarate [mitochondrion]
- VMH r2520: 2-Oxoglutarate [mitochondrion] + Reduced glutathione [cytosol] => 2-Oxoglutarate [cytosol] + Reduced glutathione [mitochondrion]
